Organism: Homo sapiens
Source: CollecTRI2
Regulator class: DNA-binding transcription factor
Content: signed links from curated resources and from text mining of abstracts (ExTRI2); counts in brackets are statements of an increase or a decrease

Activated targets (7):
- APOA1 (apolipoprotein A1): ExTRI2 (2 up, 0 down); PMID 19637234
- IFT20 (intraflagellar transport 20): ExTRI2; PMID 23316056
- IGFBP3 (insulin like growth factor binding protein 3): ExTRI2 (3 up, 0 down); PMID 22008548
- IL1B (interleukin 1 beta): ExTRI2; PMID 36049372
- STAT3 (signal transducer and activator of transcription 3): ExTRI2; PMID 36049372
- TCTN2 (tectonic family member 2): ExTRI2 (2 up, 0 down); PMID 36049372
- TNF (tumor necrosis factor): ExTRI2; PMID 36049372

Repressed targets (19):
- ADK (adenosine kinase): ExTRI2; PMID 37146141
- CCNB1 (cyclin B1): ExTRI2, GOA, SIGNOR (0 up, 8 down); PMID 11875718, 21471728
- CCND1 (cyclin D1): ExTRI2 (0 up, 2 down); PMID 21471728
- CDK1 (cyclin dependent kinase 1): ExTRI2 (0 up, 2 down); PMID 21471728
- CDK2 (cyclin dependent kinase 2): ExTRI2 (0 up, 2 down); PMID 21471728
- CXCL10 (C-X-C motif chemokine ligand 10): ExTRI2 (0 up, 4 down); PMID 25683914
- CXCL8 (C-X-C motif chemokine ligand 8): ExTRI2, CytReg (1 up, 2 down); PMID 21925595, 17350592
- FOXP3 (forkhead box P3): ExTRI2; PMID 36049372
- ID1 (inhibitor of DNA binding 1): ExTRI2 (0 up, 2 down); PMID 26330493
- ID2 (inhibitor of DNA binding 2): ExTRI2; PMID 12824180
- MAPK1 (mitogen-activated protein kinase 1): ExTRI2; PMID 23316056
- MIR300 (microRNA 300): ExTRI2; PMID 35501353
- MMP9 (matrix metallopeptidase 9): ExTRI2 (0 up, 2 down); PMID 22342670
- MYC (MYC proto-oncogene, bHLH transcription factor): ExTRI2, TRRUST, GEREDB, NTNU Curated (3 up, 20 down); PMID 8838813, 9872993, 14716294, 7889571, 17697116, 33756105, 8202517, 32680921 and 8 more
- MYCN (MYCN proto-oncogene, bHLH transcription factor): ExTRI2, TRRUST (0 up, 2 down); PMID 15382088
- ODC1 (ornithine decarboxylase 1): ExTRI2, NTNU Curated (0 up, 4 down); PMID 8637719, 24079733
- PCNA (proliferating cell nuclear antigen): ExTRI2; PMID 35501353
- PKD1 (polycystin 1, transient receptor potential channel interacting): ExTRI2; PMID 22449707
- PKD2 (polycystin 2, transient receptor potential cation channel): ExTRI2; PMID 22449707

Targets with no sign in the literature, given a negative sign by the database's default rules (7):
- APEX1 (apurinic/apyrimidinic endodeoxyribonuclease 1): ExTRI2; PMID 17452451
- BST2 (bone marrow stromal cell antigen 2): ExTRI2; PMID 24601767
- CDH1 (cadherin 1): ExTRI2; PMID 22342670
- FN1 (fibronectin 1): ExTRI2; PMID 22342670
- FOXM1 (forkhead box M1): ExTRI2; PMID 17452451
- NMRAL1 (NmrA like redox sensor 1): ExTRI2; PMID 35094059
- USP31 (ubiquitin specific peptidase 31): ExTRI2; PMID 37699648

Regulator: MXI1 (MAX interactor 1, dimerization protein)
